Etorphine (INN)
KEGG drug D07937

Properties
Formula: C25H33NO4
Exact mass: 411.2410
Mol weight: 411.53

Efficacy
Analgesic, Anesthetic, Opioid receptor agonist

Targets
OPRM1
OPRK1
OPRD1

Pathways of the targets
Neuroactive ligand-receptor interaction (hsa04080)

Class
Neuropsychiatric agent
DG01564  Opioid receptor agonist
Analgesic
DG01984  Opioid analgesics

Classification
Drug groups > Neuropsychiatric agent > DG01564  Opioid receptor agonist
Drug groups > Analgesic > DG01984  Opioid analgesics
Target-based classification of drugs > G Protein-coupled receptors > Rhodopsin family > Opioid > OPRM1
Target-based classification of drugs > G Protein-coupled receptors > Rhodopsin family > Opioid > OPRK1
Target-based classification of drugs > G Protein-coupled receptors > Rhodopsin family > Opioid > OPRD1
Narcotics and psychotropics in Japan [br08308.html] > Narcotics by Cabinet Order Article 1 (163 substances)

Comment
Same as: C11793

Cross-references
CAS: 14521-96-1
PubChem: 96024632
LigandBox: D07937
